Text mining of the figure suggests these Homo sapiens genes: PCYT2, PC, PEMT, PSD

Caption: Biosynthesis of Phosphatidylethanolamine (PE). CDP ethanolamine-Kennedy pathway is the only route for de novo synthesis of PE. Phosphorylation of ethanolamine by ethanolamine kinase (EK) to produce phosphoethanolamine (P-Etn) is followed by the Pcyt2-mediated production of CDP-ethanolamine. The final reaction in this pathway is executed by CDP-ethanolamine:1,2-diacylglycerol ethanolaminephosphotransferase (EPT) to produce PE. The analogous enzymes of the CDP-choline brunch of the Kennedy pathway include, choline kinase (CK), CTP:choline cytidylyltransferase(Pcyt1) and CDP-choline:1,2-diacylglycerol choline phosphotransferase (CPT). In the liver PE could be transformed into PC by the action of phosphatidylethanolamine N-methyltransferase (PEMT). PE can also be produced in mitochondria by decarboxylation of PS by PSD. Mammals do not synthesize PS de novo; PS is produced by the head-group exchange from PE (PS synthase-2, PSS2) or PC (PS synthase-1, PSS1). In addition, PE could be made by fatty acid (FA) esterification of lyso-PE by lyso-PE acyltransferase (LPEAT).
Paper: Regulation of Phosphatidylethanolamine Homeostasis—The Critical Role of CTP:Phosphoethanolamine Cytidylyltransferase (Pcyt2). Zvezdan Pavlovic, et al. Int J Mol Sci. 2013 Feb;14(2):2529-2550. PMC3588000, F1
Pathway figure: Biosynthesis of Phosphatidylethanolamine (PE)
